Disease: Bloom's syndrome
Species: Homo sapiens
Database: PhosphoSitePlus disease-associated sites

Proteins with increased modification (3):
- ATM (ATM serine/threonine kinase): S1981-p increased; PMID 17634426
- CHEK2 (checkpoint kinase 2): T68-p increased; PMID 17634426
- H2AX (H2A.X variant histone): S139-p increased; PMID 17634426
